Olfr1118 (MGI:MGI:3030952)
Organism: Mus musculus
Type: Gene Ontology causal activity model

Annotated activities:
- Or10ag56 acts causally upstream of or within G protein-coupled receptor signaling pathway [sequence alignment: PMID 14611657]
- Or10ag56 acts causally upstream of or within sensory perception of smell [sequence alignment: PMID 14611657]
- Or10ag56 has olfactory receptor activity [sequence alignment: PMID 14611657]
Other statements:
- Or10ag56 (located in membrane) [sequence alignment: PMID 14611657]